Category: Acromegaly
Organism: Homo sapiens
Source: DisGeNet, disease

Members (5):
1. AIP, GH1, GNAS, GPR101, IGF1